Candidate Homo sapiens genes, from OCR of the figure and alias matching: APC, PROC, PDCD1, RPL17, HLA-C, CD4

Caption: Overview of Antigen Presentation and T-cell Activation Pathway in Cancer Vaccination. This figure illustrates the key steps involved in the immune response triggered by mRNA or DNA-based cancer vaccines. After administration, the nucleic acid vaccine is taken up by antigen-presenting cells (APCs), such as dendritic cells, which translate the genetic material into tumor-associated antigens. These antigens are processed into peptides and loaded onto major histocompatibility complex (MHC) class I and II molecules. Peptide–MHC complexes are then presented on the surface of APCs to prime and activate CD8+ cytotoxic T lymphocytes (via MHC I) and CD4+ helper T cells (via MHC II). Activated CD8+ T cells recognize and kill tumor cells expressing the same antigen. However, the immune response can be negatively regulated by immunosuppressive mechanisms, including regulatory T cells (Tregs) and immune checkpoint molecules (e.g., PD-1/PD-L1 and CTLA-4), which may limit the efficacy of the vaccine-induced antitumor response
Paper: mRNA and DNA-Based Vaccines in Genitourinary Cancers: A New Frontier in Personalized Immunotherapy. Jasmine Vohra, et al. Vaccines (Basel). 2025 Sep;13(9). PMC12474112, F2
Pathway figure: Antigen Presentation and T-cell Activation Pathway in Cancer Vaccination
